1-octadecanoyl-2-(5Z,8Z,11Z,14Z-eicosatetraenoyl)-sn-glycero-3-phospho-(1D-myo-inositol) + H2O = 2-(5Z,8Z,11Z,14Z-eicosatetraenoyl)-sn-glycero-3-phospho-(1D-myo-inositol) + octadecanoate + H(+)
Rhea reaction RHEA:73967

Participants:
- 1-octadecanoyl-2-(5Z,8Z,11Z,14Z-eicosatetraenoyl)-sn-glycero-3-phospho-(1D-myo-inositol) [1-octadecanoyl-2-arachidonoyl-sn-glycero-3-phospho-D-myo-inositol(1−)]: CHEBI:133606; formula C47H82O13P, charge -1; SMILES CCCCC/C=C\C/C=C\C/C=C\C/C=C\CCCC(=O)O[C@H](COC(=O)CCCCCCCCCCCCCCCCC)COP(=O)([O-])O[C@@H]1[C@H](O)[C@H](O)[C@@H](O)[C@H](O)[C@H]1O
- H2O [water]: CHEBI:15377; formula H2O, charge 0; SMILES O
- 2-(5Z,8Z,11Z,14Z-eicosatetraenoyl)-sn-glycero-3-phospho-(1D-myo-inositol) [2-arachidonoyl-sn-glycero-3-phospho-(1D-myo-inositol)(1−)]: CHEBI:193055; formula C29H48O12P, charge -1; SMILES CCCCC/C=C\C/C=C\C/C=C\C/C=C\CCCC(=O)O[C@H](CO)COP(=O)([O-])O[C@@H]1[C@H](O)[C@H](O)[C@@H](O)[C@H](O)[C@H]1O
- octadecanoate: CHEBI:25629; formula C18H35O2, charge -1; SMILES CCCCCCCCCCCCCCCCCC(=O)[O-]
- H(+) [hydron]: CHEBI:15378; formula H, charge 1; SMILES [H+]
Reaction SMILES (left to right): CCCCC/C=C\C/C=C\C/C=C\C/C=C\CCCC(=O)O[C@H](COC(=O)CCCCCCCCCCCCCCCCC)COP(=O)([O-])O[C@@H]1[C@H](O)[C@H](O)[C@@H](O)[C@H](O)[C@H]1O.[H]O[H]>>CCCCC/C=C\C/C=C\C/C=C\C/C=C\CCCC(=O)O[C@H](CO)COP(=O)([O-])O[C@@H]1[C@H](O)[C@H](O)[C@@H](O)[C@H](O)[C@H]1O.CCCCCCCCCCCCCCCCCC(=O)[O-].[H+]
Status: approved, chemically balanced.
Gene Ontology function: GO:0008970 glycerophospholipid phospholipase A1 activity
Cross-references: MetaCyc RXN-20539
Specific form of: a 1-acyl-2-(5Z,8Z,11Z,14Z-eicosatetraenoyl)-sn-glycero-3-phospho-(1D-myo-inositol) + H2O = 2-(5Z,8Z,11Z,14Z-eicosatetraenoyl)-sn-glycero-3-phospho-(1D-myo-inositol) + a fatty acid + H(+) (RHEA:73971)

Enzymes curated in Swiss-Prot (3 proteins, 3 organisms):
- Bos taurus (Bovine): DDHD1, Phospholipase DDHD1 (O46606; physiological direction left-to-right; by similarity)
- Homo sapiens (Human): DDHD1, Phospholipase DDHD1 (Q8NEL9; physiological direction left-to-right; curator inference; PMID:20359546)
- Mus musculus (Mouse): Ddhd1, Phospholipase DDHD1 (Q80YA3; physiological direction left-to-right; curator inference; PMID:30221923)

Literature: PMID:20359546
